AMP biosynthesis via de novo pathway in Xenopus tropicalis (Western clawed frog) (Silurana tropicalis)

Class: Purine metabolism

Sub-pathway: AMP from IMP
Step 1 of 2: Adenylosuccinate synthetase isozyme 1, gene adss1, UniProt Q6DIW6, EC 6.3.4.4
  IMP + L-aspartate + GTP = N(6)-(1,2-dicarboxyethyl)-AMP + GDP + phosphate + 2 H(+) [RHEA:15753]
  Cofactors: Mg(2+)
  Location: Cytoplasm
  Function: Component of the purine nucleotide cycle (PNC), which interconverts IMP and AMP to regulate the nucleotide levels in various tissues, and which contributes to glycolysis and ammoniagenesis. Catalyzes the first committed step in the biosynthesis of AMP from IMP.
  Evidence for the pathway: by sequence model
Step 1 of 2: Adenylosuccinate synthetase isozyme 2 A, gene adss2-a, UniProt Q6P875, EC 6.3.4.4
  IMP + L-aspartate + GTP = N(6)-(1,2-dicarboxyethyl)-AMP + GDP + phosphate + 2 H(+) [RHEA:15753]
  Cofactors: Mg(2+)
  Regulation: Inhibited competitively by AMP and IMP and non-competitively by fructose 1,6-bisphosphate.
  Location: Cytoplasm. Mitochondrion
  Function: Plays an important role in the de novo pathway and in the salvage pathway of purine nucleotide biosynthesis. Catalyzes the first committed step in the biosynthesis of AMP from IMP.
  Evidence for the pathway: by sequence model
Step 1 of 2: Adenylosuccinate synthetase isozyme 2 B, gene adss2-b, UniProt Q28GB0, EC 6.3.4.4
  IMP + L-aspartate + GTP = N(6)-(1,2-dicarboxyethyl)-AMP + GDP + phosphate + 2 H(+) [RHEA:15753]
  Cofactors: Mg(2+)
  Regulation: Inhibited competitively by AMP and IMP and non-competitively by fructose 1,6-bisphosphate.
  Location: Cytoplasm. Mitochondrion
  Function: Plays an important role in the de novo pathway and in the salvage pathway of purine nucleotide biosynthesis. Catalyzes the first committed step in the biosynthesis of AMP from IMP.
  Evidence for the pathway: by sequence model
